Synaptotagmin-like protein 1 (gene SYTL1, UniProt Q8IYJ3, HMDBP08590, locus 1p36.11); also called Exophilin-7, Protein JFC1

Organism: Homo sapiens
Location: Cell membrane; Peripheral membrane protein; Cytoplasmic side
General function: Involved in Rab GTPase binding
Specific function: May play a role in vesicle trafficking. Binds phosphatidylinositol 3,4,5-triphosphate. Acts as a RAB27A effector protein and may play a role in cytotoxic granule exocytosis in lymphocytes
Domains: C2 (PF00168)

Associated metabolites
Guanosine triphosphate; Phosphatidylinositol 3,4,5-trisphosphate

Gene Ontology
Function: rab gtpase binding; small gtpase regulator activity; gtpase regulator activity; nucleoside-triphosphatase regulator activity; enzyme regulator activity
Process: transport; protein transport; establishment of localization; intracellular protein transport

References
PMID 14702039, PMID 15489334, PMID 16710414, PMID 19690332, PMID 11278853, PMID 18266782